Differentially expressed genes and metabolites in the flavonoid biosynthesis pathway
Metabolomic and transcriptomic analyses of mutant yellow leaves provide insights into pigment synthesis and metabolism in Ginkgo biloba. Yaqiong Wu, et al. BMC Genomics. 2020;21:858. PMC7709416, F5

Differentially expressed genes and metabolites in the flavonoid biosynthesis pathway. Boxes represent genes, and circles represent metabolites. Red indicates upregulated genes/metabolites, green indicates downregulated genes/metabolites, yellow indicates both upregulated and downregulated genes/metabolites, and purple-blue indicates that no gene has been annotated. Differentially expressed genes and metabolites are colored based on log2(fold change) values
